IMP biosynthesis via de novo pathway in Gillisella ampelina (strain ATCC BAA-846 / DSM 112012 / S4) (Agrobacterium vitis)

Class: Purine metabolism

Sub-pathway: 5-amino-1-(5-phospho-D-ribosyl)imidazole from N(2)-formyl-N(1)-(5-phospho-D-ribosyl)glycinamide
Step 1 of 2: Phosphoribosylformylglycinamidine synthase subunit PurL, gene purL (Avi_1941), UniProt B9JVW2, EC 6.3.5.3
  N(2)-formyl-N(1)-(5-phospho-beta-D-ribosyl)glycinamide + L-glutamine + ATP + H2O = 2-formamido-N(1)-(5-O-phospho-beta-D-ribosyl)acetamidine + L-glutamate + ADP + phosphate + H(+) [RHEA:17129]
  Location: Cytoplasm
  Evidence for the pathway: by sequence model
Step 2 of 2: Phosphoribosylformylglycinamidine cyclo-ligase, gene purM (Avi_1575), UniProt B9JUY3, EC 6.3.3.1
  2-formamido-N(1)-(5-O-phospho-beta-D-ribosyl)acetamidine + ATP = 5-amino-1-(5-phospho-beta-D-ribosyl)imidazole + ADP + phosphate + H(+) [RHEA:23032]
  Location: Cytoplasm
  Evidence for the pathway: by sequence model
